EC 1.14.14.13: 4-(gamma-L-glutamylamino)butanoyl-[BtrI acyl-carrier protein] monooxygenase

Class: Oxidoreductases (EC 1.-.-.-) > Acting on paired donors, with incorporation or reduction of molecular oxygen. The oxygen incorporated need not be derived from O2 (EC 1.14.-.-) > With reduced flavin or flavoprotein as one donor, and incorporation of one atom of oxygen (EC 1.14.14.-)
Reaction catalysed:
- 4-(gamma-L-glutamylamino)butanoyl-[BtrI ACP] + FMNH2 + O2 = 4-(gamma-L-glutamylamino)-(2S)-2-hydroxybutanoyl-[BtrI ACP] + FMN + H2O + H(+)
Rhea reactions: 4-(gamma-L-glutamylamino)butanoyl-[BtrI ACP] + FMNH2 + O2 = 4-(gamma-L-glutamylamino)-(2S)-2-hydroxybutanoyl-[BtrI ACP] + FMN + H2O + H(+) (RHEA:53960)
Comments:
- Catalyzes a step in the biosynthesis of the side chain of the aminoglycoside antibiotics of the butirosin family.
- Forms a complex with a dedicated NAD(P)H:FMN oxidoreductase.
- The enzyme is not able to hydroxylate free substrates, activation by the acyl-carrier protein is mandatory.
- Octanoyl-S-[BtrI acyl-carrier protein] is also accepted.
Pathways recorded on its proteins:
- Antibiotic biosynthesis; butirosin biosynthesis (2)

Swiss-Prot proteins (2 in 1 organisms):
- Niallia circulans (Bacillus circulans): btrO (Q4H4E5), btrV (Q4H4E3)
